Pathway figure: Schematic of APN signaling pathway
Paper: Importance of adiponectin activity in the pathogenesis of Alzheimer's disease. Masaaki Waragai, et al. Ann Clin Transl Neurol. 2017 Aug;4(8):591-600. PMC5553221, Figure 2
Automatic matches of the figure's words to Homo sapiens gene names (unchecked): PRKAB2, PRKAB1, BMPR2, PRKAG1, PRKAG2, PRKAA1, PRKAG3, PRKAA2

Caption: Schematic of APN signaling pathway. AMPK is the master kinase that regulates various intracellular signaling molecules, including sirtuin and PGC‐1α, leads to stimulation of insulin sensitivity, mitochondrial biogenesis, and oxidative metabolism. APN also activates p38‐MAPK, inhibiting GSK‐3β activity, leading to stimulation of neurogenesis and suppression of neurodegeneration. It is predicted that a crosstalk between the two pathways may be important for many biological effects in the nervous system.
